MNXR160490: Formation of 2-Linoleoylglycerophosphoethanolamine by Phospholipase A2

Reaction: phosphatidylethanolamine + H2O = 2-(9Z,12Z)-octadecadienoyl-sn-glycero-3-phosphoethanolamine + R total 2 position
Not balanced or not checked.
Compounds:
- phosphatidylethanolamine (MNXM115; chebi:16038), C7H12NO8P*2, charge 0, SMILES [*]C(=O)OCC(COP(=O)(O)OCCN)OC([*])=O
- H2O (WATER; mnx:WATER), H2O, charge 0, SMILES [H]O[H]
- 2-(9Z,12Z)-octadecadienoyl-sn-glycero-3-phosphoethanolamine (MNXM60782; chebi:76090), C23H44NO7P, charge 0, SMILES CCCCC/C=C\C/C=C\CCCCCCCC(=O)O[C@H](CO)COP(=O)([O-])OCC[NH3+]
- R total 2 position (MNXM739609; biggM:Rtotal2), CO2*, charge -1, SMILES [*]C(=O)[O-]

The same reaction in each source database:
- BiGG PE2LINL_HSPLA2 (Formation of 2-Linoleoylglycerophosphoethanolamine by Phospholipase A2): H+ + R total 2 position + 2-Linoleoylglycerophosphoethanolamine = H2O H2O + Phosphatidylethanolamine (homo sapiens)
